Nonapoptotic Programmed Cell Death — Ferroptosis, Necroptosis, and Pyroptosis — in Pancreatic Ductal Adenocarcinoma Treatment
The Role of Nonapoptotic Programmed Cell Death — Ferroptosis, Necroptosis, and Pyroptosis — in Pancreatic Ductal Adenocarcinoma Treatment. Sheng-Kai Hsu, et al. Front Oncol. 2022;12:872883. PMC9160188, F3

The molecular mechanism of pyroptosis and its role in PDAC suppression. The molecular mechanism of pyroptosis is mainly divided into canonical and noncanonical pathways. The canonical pathway (left panel) is triggered by DAMPs or PAMPs. This process facilitates the formation of inflammasomes, including PRRs (e.g., NLRP3), ASCs and procaspase-1. Activated caspase-1 not only cleaves GSDMD but also contributes to IL-1β and IL-18 maturation. The GSDMD N-terminus is translocated to the plasma membrane where it oligomerizes to form a lytic pore. MST-1 is a component of the Hippo signaling pathway and has been reported to induce caspase-1-dependent pyroptosis via ROS. The noncanonical pathway (right panel) is initiated by LPS and executed by caspase-4/-5/-11 not caspase-1, eventually leading to GSDMD cleavage and membrane pore formation. Yellow fluorescence represents active form.

Candidate Homo sapiens genes, from OCR of the figure and alias matching: NLRP3, GSDMD, MST1
